COPII-coated vesicle membrane
Organism: Homo sapiens
Source: UniProt location, location

Members (19):
1. PDCD6, PEF1, SCAP, SEC13, SEC23A, SEC23B, SEC23IP, SEC24A, SEC24B, SEC24C, SEC24D, SEC31A, SEC31B, SLC30A5, SREBF1, SREBF2, STX17, TMED7, VMA21